EC 3.5.4.39: GTP cyclohydrolase IV

Class: Hydrolases (EC 3.-.-.-) > Acting on carbon-nitrogen bonds, other than peptide bonds (EC 3.5.-.-) > In cyclic amidines (EC 3.5.4.-)
Reaction catalysed:
- GTP + H2O = 7,8-dihydroneopterin 2',3'-cyclic phosphate + formate + diphosphate + H(+)
Rhea reactions: GTP + H2O = 7,8-dihydroneopterin 2',3'-cyclic phosphate + formate + diphosphate + H(+) (RHEA:25860)
Comments:
- The enzyme is involved in methanopterin biosynthesis in methanogenic archaea. cf. EC 3.5.4.16, EC 3.5.4.25 and EC 3.5.4.29.
- Formerly EC 3.5.4.n2.
Cofactors recorded on its proteins: Fe(2+) (38)
Pathways recorded on its proteins:
- Cofactor biosynthesis; 5,6,7,8-tetrahydromethanopterin biosynthesis (38)

Swiss-Prot proteins (38 in 37 organisms):
- Aeropyrum pernix (strain ATCC 700893 / DSM 11879 / JCM 9820 / NBRC 100138 / K1): mptA (Q9Y9I0)
- Archaeoglobus fulgidus (strain ATCC 49558 / DSM 4304 / JCM 9628 / NBRC 100126 / VC-16): mptA (O29088)
- Haloarcula marismortui (strain ATCC 43049 / DSM 3752 / JCM 8966 / VKM B-1809) (Halobacterium marismortui): mptA (Q5UXK3)
- Halobacterium salinarum (strain ATCC 29341 / DSM 671 / R1): mptA (B0R6L9)
- Halobacterium salinarum (strain ATCC 700922 / JCM 11081 / NRC-1) (Halobacterium halobium): mptA (Q9HNX6)
- Haloferax volcanii (strain ATCC 29605 / DSM 3757 / JCM 8879 / NBRC 14742 / NCIMB 2012 / VKM B-1768 / DS2) (Halobacterium volcanii): mptA (D4GWJ7)
- Haloquadratum walsbyi (strain DSM 16790 / HBSQ001): mptA (Q18F47)
- Korarchaeum cryptofilum (strain OPF8): mptA (B1L550)
- Methanobrevibacter smithii (strain ATCC 35061 / DSM 861 / OCM 144 / PS): mptA (A5UM10)
- Methanocaldococcus jannaschii (strain ATCC 43067 / DSM 2661 / JAL-1 / JCM 10045 / NBRC 100440) (Methanococcus jannaschii): mptA (Q58185)
- Methanocella arvoryzae (strain DSM 22066 / NBRC 105507 / MRE50): mptA1 (Q0W6F5), mptA2 (Q0W8U7)
- Methanococcoides burtonii (strain DSM 6242 / NBRC 107633 / OCM 468 / ACE-M): mptA (Q12ZQ0)
- Methanococcus aeolicus (strain ATCC BAA-1280 / DSM 17508 / OCM 812 / Nankai-3): mptA (A6UW53)
- Methanococcus maripaludis (strain C5 / ATCC BAA-1333): mptA (A4G0F9)
- Methanococcus maripaludis (strain C6 / ATCC BAA-1332): mptA (A9A8Q7)
- Methanococcus maripaludis (strain C7 / ATCC BAA-1331): mptA (A6VI22)
- Methanococcus maripaludis (strain DSM 14266 / JCM 13030 / NBRC 101832 / S2 / LL): mptA (Q6M183)
- Methanococcus vannielii (strain ATCC 35089 / DSM 1224 / JCM 13029 / OCM 148 / SB): mptA (A6UR12)
- Methanocorpusculum labreanum (strain ATCC 43576 / DSM 4855 / Z): mptA (A2SPE0)
- Methanoculleus marisnigri (strain ATCC 35101 / DSM 1498 / JR1): mptA (A3CXJ6)
- Methanopyrus kandleri (strain AV19 / DSM 6324 / JCM 9639 / NBRC 100938): mptA (Q8TY21)
- Methanoregula boonei (strain DSM 21154 / JCM 14090 / 6A8): mptA (A7I5I7)
- Methanosarcina acetivorans (strain ATCC 35395 / DSM 2834 / JCM 12185 / C2A): mptA (Q8THJ7)
- Methanosarcina barkeri (strain Fusaro / DSM 804): mptA (Q46D91)
- Methanosarcina mazei (strain ATCC BAA-159 / DSM 3647 / Goe1 / Go1 / JCM 11833 / OCM 88) (Methanosarcina frisia): mptA (Q8PXJ6)
- Methanosphaera stadtmanae (strain ATCC 43021 / DSM 3091 / JCM 11832 / MCB-3): mptA (Q2NI42)
- Methanospirillum hungatei JF-1 (strain ATCC 27890 / DSM 864 / NBRC 100397 / JF-1): mptA (Q2FNB7)
- Methanothermobacter thermautotrophicus (strain ATCC 29096 / DSM 1053 / JCM 10044 / NBRC 100330 / Delta H) (Methanobacterium thermoautotrophicum): mptA (O27264)
- Methanothrix thermoacetophila (strain DSM 6194 / JCM 14653 / NBRC 101360 / PT) (Methanosaeta thermophila): mptA (A0B624)
- Natronomonas pharaonis (strain ATCC 35678 / DSM 2160 / CIP 103997 / JCM 8858 / NBRC 14720 / NCIMB 2260 / Gabara) (Halobacterium pharaonis): mptA (Q3IR95)
- Picrophilus torridus (strain ATCC 700027 / DSM 9790 / JCM 10055 / NBRC 100828 / KAW 2/3): mptA (Q6L0A8)
- Pyrococcus abyssi (strain GE5 / Orsay): mptA (Q9V1S9)
- Pyrococcus furiosus (strain ATCC 43587 / DSM 3638 / JCM 8422 / Vc1): mptA (Q8TZZ2)
- Pyrococcus horikoshii (strain ATCC 700860 / DSM 12428 / JCM 9974 / NBRC 100139 / OT-3): mptA (O59447)
- Thermococcus kodakarensis (strain ATCC BAA-918 / JCM 12380 / KOD1) (Pyrococcus kodakaraensis (strain KOD1)): mptA (Q5JH75)
- Thermoplasma acidophilum (strain ATCC 25905 / DSM 1728 / JCM 9062 / NBRC 15155 / AMRC-C165): mptA (Q9HJ35)
- Thermoplasma volcanium (strain ATCC 51530 / DSM 4299 / JCM 9571 / NBRC 15438 / GSS1): mptA (Q979C3)
